Pisd-ps2, phosphatidylserine decarboxylase, pseudogene 2 (Mus musculus)

Lipid-related gene in the LIPID MAPS Proteome Database (LMP005511). Gene ID 328734.

Synonyms: D030013I16Rik
Map Location: 17 A1 17